Complex: bZIP transcription factor complex, Atf4-Creb1
Organism: Mus musculus
Complex Portal accession: CPX-6
Also called: Creb1-Atf4 transcription factor complex
Assembly: Heterodimer

Transcription factor complex which binds to a specific DNA site to regulate transcription. This complex binds the cAMP response element (CRE) (consensus: 5'-GTGACGT[AC][AG]-3'). Involved in the ER stress response pathway.

Properties: Dimerization is mediated by the basic leucine-zipper (bZIP) 60-80 amino acid domain, consisting of a highly conserved DNA binding basic region and a more diversified leucine zipper dimerization region. The latter domain adopts an alpha helical structure where leucine, or leucine-like, side chains line up on the same side of the helix and interact with the alpha helix of the leucine zipper of the other family member to enable dimer formation. DNA binding specificity appears to be linked to low-affinity binding sites which guide transcription factors to their cognate target sites.

Gene Ontology: RNA polymerase II transcription regulatory region sequence-specific DNA binding (GO:0000977); DNA-binding transcription factor activity, RNA polymerase II-specific (GO:0000981); nucleus (GO:0005634); regulation of transcription by RNA polymerase II (GO:0006357); RNA polymerase II transcription regulator complex (GO:0090575)

Components:
Creb1 (Cyclic AMP-responsive element-binding protein 1, UniProt Q01147), 1 copy
Atf4 (Cyclic AMP-dependent transcription factor ATF-4, UniProt Q06507), 1 copy

Evidence: physical interaction evidence used in manual assertion (ECO:0000353); intact:EBI-10043076
References: PMID 23661758, PMID 28186491, PMID 12871976